Na+-translocating NADH:ubiquinone oxidoreductase subunit Nrq2 Na+-translocating NADH:ubiquinone oxidoreductase beta subunit (nqrB, PA2998)

Organism: Pseudomonas aeruginosa PAO1
Location: Cytoplasmic Membrane
General function: generation of precursor metabolites and energy, oxidation-reduction process, transport, respiratory electron transport chain
Specific function: FMN binding, oxidoreductase activity, acting on NAD(P)H, quinone or similar compound as acceptor

Gene Ontology:
Component: membrane; Gram-negative-bacterium-type cell wall; integral component of membrane
Function: FMN binding; oxidoreductase activity, acting on NAD(P)H, quinone or similar compound as acceptor
Process: generation of precursor metabolites and energy; oxidation-reduction process; transport; respiratory electron transport chain